MNXR161084: Phospholipid: diacylglycerol acyltransferase (20:5(5Z,8Z,11Z,14Z,17Z)/20:5(5Z,8Z,11Z,14Z,17Z)/20:4(5Z,8Z,11Z,14Z))

Reaction: 1,2-Diacyl-sn-glycerol(20:5(5Z,8Z,11Z,14Z,17Z)/20:5(5Z,8Z,11Z,14Z,17Z)) (MNXM1091561) + Phosphatidylcholine(14:0/20:4(5Z,8Z,11Z,14Z)) (MNXM1093713) = 1-14:0-2-lysophosphatidylcholine (MNXM1091648) + Triacylglycerol (20:5(5Z,8Z,11Z,14Z,17Z)/20:5(5Z,8Z,11Z,14Z,17Z)/20:4(5Z,8Z,11Z,14Z)) (MNXM1094231)
Not balanced or not checked.
Compounds:
- 1,2-Diacyl-sn-glycerol(20:5(5Z,8Z,11Z,14Z,17Z)/20:5(5Z,8Z,11Z,14Z,17Z)) (MNXM1091561; biggM:12dgr205n3)
- Phosphatidylcholine(14:0/20:4(5Z,8Z,11Z,14Z)) (MNXM1093713; biggM:pc140204n6)
- 1-14:0-2-lysophosphatidylcholine (MNXM1091648; biggM:1agpc140)
- Triacylglycerol (20:5(5Z,8Z,11Z,14Z,17Z)/20:5(5Z,8Z,11Z,14Z,17Z)/20:4(5Z,8Z,11Z,14Z)) (MNXM1094231; biggM:tag205n3205n3204n6)

The same reaction in each source database:
- BiGG PLDAGAT_EPA_EPA_ARA_PC_1_c (Phospholipid: diacylglycerol acyltransferase (20:5(5Z,8Z,11Z,14Z,17Z)/20:5(5Z,8Z,11Z,14Z,17Z)/20:4(5Z,8Z,11Z,14Z))): 1-14:0-2-lysophosphatidylcholine + Triacylglycerol (20:5(5Z,8Z,11Z,14Z,17Z)/20:5(5Z,8Z,11Z,14Z,17Z)/20:4(5Z,8Z,11Z,14Z)) = 1,2-Diacyl-sn-glycerol(20:5(5Z,8Z,11Z,14Z,17Z)/20:5(5Z,8Z,11Z,14Z,17Z)) + Phosphatidylcholine(14:0/20:4(5Z,8Z,11Z,14Z))
